protein kinase a at the centrosome
Signed pathway graph from BioCarta. Organism: Homo sapiens.

RHOA activates or gives rise to (+) PKN1
fatty acid activates or gives rise to (+) PKN1
PKAc/RII-alpha/RII-beta/PKN/PPP1CA/PKC-epsilon/PP2A/AKAP350 is a complex of AKAP9, PPP2R5D, PRKCE, PPP1CA, PKN1, PKAc/RII-alpha/RII-beta
RII-beta/PKN/PPP1CA/PKC-epsilon/PP2A/AKAP350 is a complex of PKAc/RII-alpha/RII-beta/PKN/PPP1CA/PKC-epsilon/PP2A/AKAP350
PKAc/RII-alpha is a complex of CDC2, mitosis, PKAc/RII-alpha/RII-beta/PKN/PPP1CA/PKC-epsilon/PP2A/AKAP350

Genes (6): AKAP9, PKN1, PPP1CA, PPP2R5D, PRKCE, RHOA